Esp31 (MGI:MGI:5141981)
GO-CAM causal activity model. Organism: Mus musculus.

Annotated activities:
- Esp31 has no recorded biological process [GO_REF:0000015]
- Esp31 has pheromone activity [PMID 17935991]
Other statements:
- Esp31 (located in extracellular region) [PMID 17935991]